RHEA:18597: rubredoxin--NAD(+) reductase

Enzyme classification: EC 1.18.1.1, rubredoxin--NAD(+) reductase; EC 1.18.1.4, rubredoxin--NAD(P)(+) reductase
Equation: 2 reduced [rubredoxin] + NAD(+) + H(+) = 2 oxidized [rubredoxin] + NADH
Left side:
- 2 x reduced [rubredoxin]: GENERIC:10302; reactive part Fe(2+) (CHEBI:29033)
- NAD(+) [NAD(1−)]: CHEBI:57540; formula C21H26N7O14P2, charge -1; SMILES NC(=O)c1ccc[n+]([C@@H]2O[C@H](COP(=O)([O-])OP(=O)([O-])OC[C@H]3O[C@@H](n4cnc5c(N)ncnc54)[C@H](O)[C@@H]3O)[C@@H](O)[C@H]2O)c1
- H(+) [hydron]: CHEBI:15378; formula H, charge 1; SMILES [H+]
Right side:
- 2 x oxidized [rubredoxin]: GENERIC:10303; reactive part Fe(3+) (CHEBI:29034)
- NADH [NADH(2−)]: CHEBI:57945; formula C21H27N7O14P2, charge -2; SMILES NC(=O)C1=CN([C@@H]2O[C@H](COP(=O)([O-])OP(=O)([O-])OC[C@H]3O[C@@H](n4cnc5c(N)ncnc54)[C@H](O)[C@@H]3O)[C@@H](O)[C@H]2O)C=CC1
Reaction SMILES (left to right): [Fe+2].[Fe+2].NC(=O)C1=CC=C[N+]([C@@H]2O[C@H](COP(=O)([O-])OP(=O)([O-])OC[C@H]3O[C@@H](N4C=NC5=C4N=CN=C5N)[C@H](O)[C@@H]3O)[C@@H](O)[C@H]2O)=C1.[H+]>>[Fe+3].[Fe+3].NC(=O)C1=CN([C@@H]2O[C@H](COP(=O)([O-])OP(=O)([O-])OC[C@H]3O[C@@H](N4C=NC5=C4N=CN=C5N)[C@H](O)[C@@H]3O)[C@@H](O)[C@H]2O)C=CC1
Status: approved, chemically balanced.
Gene Ontology function: GO:0015044 rubredoxin-NAD+ reductase activity
Cross-references: KEGG R02000; MetaCyc RUBREDOXIN--NAD%2b-REDUCTASE-RXN; MetaCyc RUBREDOXIN--NADP%2b-REDUCTASE-RXN

Enzymes curated in Swiss-Prot (7 proteins, 7 organisms):
- Clostridium acetobutylicum (strain ATCC 824 / DSM 792 / JCM 1419 / IAM 19013 / LMG 5710 / NBRC 13948 / NRRL B-527 / VKM B-1787 / 2291 / W): nroR, NADH-rubredoxin oxidoreductase (Q9AL95; experimental; PMID:11444870)
- Pyrococcus furiosus (strain ATCC 43587 / DSM 3638 / JCM 8422 / Vc1): PF1197, NAD(P)H:rubredoxin oxidoreductase (Q8U1K9; experimental; PMID:10464233, PMID:11398485, PMID:15746356)
- Acinetobacter baylyi (strain ATCC 33305 / BD413 / ADP1): rubB, Rubredoxin-NAD(+) reductase (P42454)
- Alcanivorax borkumensis (strain ATCC 700651 / DSM 11573 / NCIMB 13689 / SK2): rubB, Rubredoxin-NAD(+) reductase (Q0VTB0)
- Ectopseudomonas oleovorans (Pseudomonas oleovorans): alkT, Rubredoxin-NAD(+) reductase (P17052)
- Pseudomonas aeruginosa (strain ATCC 15692 / DSM 22644 / CIP 104116 / JCM 14847 / LMG 12228 / 1C / PRS 101 / PAO1): alkT, Rubredoxin-NAD(+) reductase (Q9HTK9)
- Pseudomonas putida (Arthrobacter siderocapsulatus): alkT, Rubredoxin-NAD(+) reductase (Q9L4M8)

Literature: PMID:6274224, PMID:10464233
